MNXR153153: CDP-Diacylglycerol pyrophostatase (n-C16:1)

Reaction: CMP (MNXM1103302) + 1,2-dihexadec-9-enoyl-sn-glycerol 3-phosphate (MNXM90510) = CDP-1,2-dihexadec-9-enoylglycerol (MNXM736318) + H2O (WATER)
Not balanced or not checked.
Compounds:
- CMP (MNXM1103302; chebi:60377), C9H12N3O8P, charge -2, SMILES NC1=NC(=O)N([C@@H]2O[C@H](COP(=O)([O-])[O-])[C@@H](O)[C@H]2O)C=C1
- 1,2-dihexadec-9-enoyl-sn-glycerol 3-phosphate (MNXM90510; biggM:pa161), C35H64O8P, charge -1, SMILES CCCCCCC=CCCCCCCCC(=O)OCC(COP(=O)([O-])O)OC(=O)CCCCCCCC=CCCCCCC
- CDP-1,2-dihexadec-9-enoylglycerol (MNXM736318; seedM:cpd15418)
- H2O (WATER; mnx:WATER), H2O, charge 0, SMILES [H]O[H]
EC numbers: 3.6.1.26 (CDP-diacylglycerol diphosphatase)

The same reaction in each source database:
- ModelSEED rxn08203 (CDP-Diacylglycerol pyrophostatase (n-C16:1); CDAPPA161): H2O + CDP-1,2-dihexadec-9-enoylglycerol = CMP + H+ + 1,2-dihexadec-9-enoyl-sn-glycerol 3-phosphate
